Target: RABEPK
Organism: Homo sapiens
Identifier: Q7Z6M1
Protein name: Rab9 effector protein with kelch motifs

Regulation collected from pathway and interaction resources:
1. RAB9A (Ras-related protein Rab-9A) activates RABEPK [HPRD, Lit-BM-17, SIGNOR; PMID 9230071]
2. AR (Androgen receptor) regulates transcription of RABEPK [HTRIdb; PMID 20610535]
3. Binding partners, no direction known: PIKFYVE [HPRD, Lit-BM-17; PMID 14530284]

Intercellular roles and location: intracellular